MNXR202992: reaction in the MetaNetX namespace

Reaction: D-glucuronate (MNXM1105765) + (4Z,15Z)-bilirubin IXalpha C8-beta-D-glucuronoside (MNXM1410625) + H(+) (MNXM1) = (4Z,15Z)-bilirubin IXalpha C8,C12-beta-D-bisglucuronoside (MNXM730381) + H2O (WATER)
Mass and charge balanced.

The same reaction in each source database:
- Rhea 79243: (4Z,15Z)-bilirubin IXalpha C8,C12-beta-D-bisglucuronoside + H2O = (4Z,15Z)-bilirubin IXalpha C8-beta-D-glucuronoside + D-glucuronate + H(+)
